Organism: Saccharomyces cerevisiae S288C
EC: 2.6.1.57, 2.6.1.7
Location: Cytoplasm
General function: Involved in transferase activity, transferring nitrogenous groups
Specific function: Has aromatic amino acid transaminase activity and kynurenine aminotransferase activity

Reactions:
4-Methylthio-2-oxobutanoate + L-Phenylalanine => L-Methionine + 2-Ketobutyric acid
keto-phenylpyruvic acid + L-Alanine <=> Pyruvic acid + L-Phenylalanine
(4-hydroxyphenyl)pyruvic acid + L-Alanine <=> Pyruvic acid + L-Tyrosine
L-Tryptophan + keto-phenylpyruvic acid => 3-(indol-3-yl)pyruvate + L-Phenylalanine
Oxoglutaric acid + L-Phenylalanine <=> L-Glutamic acid + keto-phenylpyruvic acid
Oxoglutaric acid + L-Tryptophan <=> L-Glutamic acid + 3-(indol-3-yl)pyruvic acid
L-Glutamic acid + (4-hydroxyphenyl)pyruvic acid => L-Tyrosine + Oxoglutaric acid

Pathways:
Methionine metabolism and salvage (PW002384); Phenylalanine metabolism (PW002437); Tryptophan metabolism (PW002442); Tyrosine metabolism (PW002441); Cysteine and methionine metabolism (ec00270); Lysine biosynthesis (ec00300); Phenylalanine metabolism (ec00360); Phenylalanine, tyrosine and tryptophan biosynthesis (ec00400); Tryptophan metabolism (ec00380)

Metabolites:
2-Ketobutyric acid; L-Tryptophan; Oxoglutaric acid; L-Alanine; 3-(indol-3-yl)pyruvic acid; Pyruvic acid; L-Glutamic acid; L-Phenylalanine; L-Methionine; L-Tyrosine; 4-Methylthio-2-oxobutanoate; keto-phenylpyruvic acid; (4-hydroxyphenyl)pyruvic acid; 3-(indol-3-yl)pyruvate

Gene Ontology:
Function: binding; transferase activity, transferring nitrogenous groups; cofactor binding; pyridoxal phosphate binding; catalytic activity; transferase activity
Process: biosynthetic process; metabolic process

References:
PMID 9491083, PMID 8091229, PMID 9491082, PMID 10207060, PMID 14562095, PMID 14562106, PMID 18407956

Protein: Aromatic amino acid aminotransferase 2 (ARO9, YHR137W, UniProt P38840); also called Aromatic amino acid aminotransferase II, Aromatic amino acid-requiring protein 9